Lipoprotein biosynthesis (diacylglyceryl transfer) in Bacillus cereus (strain Q1)

Class: Protein modification

Member: Phosphatidylglycerol--prolipoprotein diacylglyceryl transferase, gene lgt (BCQ_4983), UniProt B9J4R6, EC 2.5.1.145
  L-cysteinyl-[prolipoprotein] + a 1,2-diacyl-sn-glycero-3-phospho-(1'-sn-glycerol) = an S-1,2-diacyl-sn-glyceryl-L-cysteinyl-[prolipoprotein] + sn-glycerol 1-phosphate + H(+) [RHEA:56712]
  Location: Cell membrane; Multi-pass membrane protein
  Evidence for the pathway: by sequence model
